TUBA8 mutation
KEGG variant 51807v1, Homo sapiens
Type: Loss of function
Gene: TUBA8  tubulin alpha 8

Variations
  mutations; OmimVar: 605742

Networks
  Regulation of kinetochore-microtubule interactions (nt06515)
  Cytoskeleton in neurons (nt06541)

Diseases
  Macrothrombocytopenia (H01740)

References
  Kimmerlin Q et al. Mutations in the most divergent alpha-tubulin isotype, alpha8-tubulin, cause defective platelet biogenesis. J Thromb Haemost 20:461-469 (2022) PMID:34704371
